# (+)-pinoresinol:azurin oxidoreductase
KEGG reaction R12653

Equation:
(+)-Pinoresinol + 2 Oxidized azurin + H2O <=> (+)-6-Hydroxypinoresinol + 2 Reduced azurin + 2 H+

Compounds:
* H2O (C00001, H2O)
* H+ (C00080, H)
* Oxidized azurin (C05357)
* Reduced azurin (C05358)
* (+)-Pinoresinol (C05366, C20H22O6)
* (+)-6-Hydroxypinoresinol (C22302, C20H22O7)

Enzymes:
* (+)-pinoresinol hydroxylase (EC 1.17.9.2)

Cross-references:
* RHEA: 65031
